Relations of Homo sapiens CDO1 in HumanCyc, through Pathway Commons
Pathway Commons derived these pairs by rule from the database's reactions. Any PMIDs belong to those reactions, and may not test the pair.

CDO1 catalyses a step that follows the step catalysed by CNDP2 [PMID 12473676, 17135237, 19346245]; PCYOX1 [PMID 17135237]; SLC1A4 [PMID 14514920, 14530974, 17135237].